Olfr1076 (MGI:MGI:3030910)
GO-CAM causal activity model. Organism: Mus musculus.

Annotated activities:
- Or8k30 acts causally upstream of or within sensory perception of smell [sequence alignment: PMID 14611657]
- Or8k30 acts causally upstream of or within G protein-coupled receptor signaling pathway [sequence alignment: PMID 14611657]
- Or8k30 has olfactory receptor activity [sequence alignment: PMID 14611657]
Other statements:
- Or8k30 (located in membrane) [sequence alignment: PMID 14611657]